N-(2-hydroxy-3-(2-cyano-3-chlorophenoxy)propyl)-1,1-dimethyl-2-(2-nephthyl)ethylamine
Mus musculus, Comparative Toxicogenomics Database, MeSH C436740

Interactions in context:
- [N-(2-hydroxy-3-(2-cyano-3-chlorophenoxy)propyl)-1,1-dimethyl-2-(2-nephthyl)ethylamine co-treated with Ruthenium Red] inhibits the reaction [deoxynivalenol results in increased expression of CCK protein] (PMID 26979077)
- N-(2-hydroxy-3-(2-cyano-3-chlorophenoxy)propyl)-1,1-dimethyl-2-(2-nephthyl)ethylamine inhibits the reaction [deoxynivalenol results in increased expression of CCK protein] (PMID 26979077)
- N-(2-hydroxy-3-(2-cyano-3-chlorophenoxy)propyl)-1,1-dimethyl-2-(2-nephthyl)ethylamine inhibits the reaction [deoxynivalenol results in increased expression of PYY protein alternative form] (PMID 26979077)
- [Ruthenium Red co-treated with N-(2-hydroxy-3-(2-cyano-3-chlorophenoxy)propyl)-1,1-dimethyl-2-(2-nephthyl)ethylamine] inhibits the reaction [deoxynivalenol results in increased expression of PYY protein alternative form] (PMID 26979077)
